Genes associated with the NRF2-mediated oxidative stress response pathway that were differentially regulated in aldosterone-producing adenoma (APA) vs zona glomerulosa (ZG) and ZG vs zona fasciculata (ZF)
Transcriptome Pathway Analysis of Pathological and Physiological Aldosterone-Producing Human Tissues. Junhua Zhou, et al. Hypertension. 2016 Dec;68(6):1424-1431. PMC5100803, F1

Possible Homo sapiens genes, matched automatically to the figure's text: PRKCA, PRKCH, KEAP1, AOX1, JUNB, SCARB1, FOS, GSTA3, GSTM4, GSTA4
